A biochemical reaction

Equation
L-Gulonate + NAD+ <=> D-Fructuronate + NADH + H+

Compounds
  NAD+ (C00003, C21H28N7O14P2)
  NADH (C00004, C21H29N7O14P2)
  H+ (C00080, H)
  L-Gulonate (C00800, C6H12O7)
  D-Fructuronate (C00905, C6H10O7)

Substrate-product pairs
  NAD+ / NADH (RC00001)
  L-Gulonate / D-Fructuronate (RC00085)

Pathways
  Pentose and glucuronate interconversions (map00040)
  Metabolic pathways (map01100)

Name of this reaction: L-gulonate:NAD+ 5-oxidoreductase
KEGG reaction R10848

Enzymes
  L-gulonate 5-dehydrogenase (EC 1.1.1.380)

Orthologs
  L-gulonate 5-dehydrogenase (rspB, K08322): E. coli rspB

Cross-references
  RHEA: 43499
